Drug: Mirimostim (JAN/INN)
KEGG drug D02664
Also called: Leukoprol (TN)

[Properties]
  Formula: C1058H1651N277O341S14
  Exact mass: 24140.6455
  Mol weight: 24156.02

[Efficacy]
  Antineutropenic, Hematopoietic stimulant, Mactophage colony-stimulating factor (M-CSF)

[Targets]
  CSF1R (FMS, CD115)

[Pathways of the targets]
  Cytokine-cytokine receptor interaction (hsa04060)
  Hematopoietic cell lineage (hsa04640)

[Classification]
  Target-based classification of drugs > Cytokines and receptors > Cytokine receptors > CSF and other factor receptors > CSF1R (FMS, CD115)

[Comment]
  Mactophage-colony stimulating factor (M-CSF)

[Cross-references]
  CAS: 121547-04-4
  PubChem: 17396833
